phosphoethanolamine cytidylyltransferase (ECT1, UniProt P33412)

Organism: Saccharomyces cerevisiae S288C
EC: 2.7.7.14

Reactions catalysed:
O-Phosphoethanolamine + Hydrogen Ion + Cytidine triphosphate => CDP-ethanolamine + Pyrophosphate

Function:
Ethanolamine-phosphate cytidylyltransferase which catalyzes the second step of phosphatidylethanolamine biosynthesis. Involved in the maintenance of plasma membrane and required for proper sporulation.